Relations of Homo sapiens LAIR1 in Comparative Toxicogenomics Database, through Pathway Commons
Pathway Commons computed the links between genes from records about chemicals. Many just mean that two genes share a chemical or a treatment in the cited papers.

LAIR1 changes the state of AKT1 [PMID 36810933]; MTOR [PMID 36810933].
LAIR1 is affected by 4,4'-sulfonyldiphenol [PMID 34186270]; 4-\{[(5,5,8,8-tetramethyl-5,6,7,8-tetrahydronaphthalen-2-yl)carbonyl]amino\}benzoic acid [PMID 16982809]; O-methyleugenol [PMID 32234424]; Rosiglitazone [PMID 16982809]; all-trans-retinoic acid [PMID 33167477]; atrazine [PMID 22378314]; benzo[a]pyrene [PMID 20064835, 27901495, 30453624, 32234424]; bisphenol A [PMID 31601247, 34186270]; butanal [PMID 26079696]; cannabidiol [PMID 36810933]; carmustine [PMID 15980968]; chloropicrin [PMID 26352163]; fonofos [PMID 22847954]; fulvestrant [PMID 31601247]; lead(0) [PMID 19921347]; nickel atom [PMID 23195993, 25583101]; ozone [PMID 35430440]; paracetamol [PMID 29067470]; parathion [PMID 22847954]; protein kinase inhibitor [PMID 28003376]; sodium arsenite [PMID 34032870]; sodium dichromate [PMID 17685462]; terbufos [PMID 22847954]; tert-butyl hydroperoxide [PMID 29432895].